Organism: Homo sapiens
Assembly: Heterotrimer

Components:
- SCN4B (Sodium channel regulatory subunit beta-4, UniProt Q8IWT1), 1 copy
- SCN3B (Sodium channel regulatory subunit beta-3, UniProt Q9NY72), 1 copy
- SCN11A (Sodium channel protein type 11 subunit alpha, UniProt Q9UI33), 1 copy

Disease: An instance of sensory peripheral neuropathy that is caused by an inherited modification of the individual's genome [MONDO:0015364].
Rhea reactions: RHEA:34963
Reactome: R-HSA-443632
Evidence: biological system reconstruction evidence based on paralogy evidence used in manual assertion (ECO:0005546)
References: PMID 22473783, PMID 22992729

Complex: Nav1.9 voltage-gated sodium channel complex, SCN3B-SCN4B variant
Complex Portal accession: CPX-8687

Voltage-gated sodium (Nav) channel required for the initiation and transmission of electrical impulses and carries Na+ inward across an excitable membrane. SCN11A channels are found primarily in the central nervous system.

Properties: The heterotrimeric channel consists of a single pore-forming alpha subunit, a non-covalently linked beta1 or beta3 subunit, and a covalently disulfide-linked beta2 or beta4 subunit. The alpha-subunit has 24 transmembrane segments organized into four domains, each of which contains 6 segments (S1-S6). The first four segments (S1-S4) of each domain form the voltage-sensor domain, and S5, S6 and the pore-loop between them form the central pore through which Na+ ions travel down their electrochemical gradient..The intracellular ends of the four pore-lining S6 helices form an activation gate at the intracellular surface of the membrane whilst the loop connecting domains III and IV forms an inactivation gate.

Gene Ontology: voltage-gated sodium channel complex (GO:0001518); membrane depolarization during action potential (GO:0086010); voltage-gated sodium channel activity (GO:0005248)